MNXR182804: TrnRxn_cpd30714

Reaction: sodium sulfite (MNXM161217) [side 1] = sodium sulfite (MNXM161217) [side 2]
Mass and charge balanced. Transport between compartments.

The same reaction in each source database:
- ModelSEED rxn39200 (TrnRxn_cpd30714): sodium sulfite [inside] = sodium sulfite [outside]
